MNXR206539: reaction in the MetaNetX namespace

Reaction: Prostaglandin PGE2 glyceryl ester (MNXM1560358) = Prostaglandin PGB2 glyceryl ester (MNXM168923) + H2O (WATER)
Mass and charge balanced.
Compounds:
- Prostaglandin PGE2 glyceryl ester (MNXM1560358; vmhM:CE4980), C23H38O7, charge 0, SMILES CCCCC[C@H](O)/C=C/[C@H]1[C@H](C/C=C/CCCC(=O)OC(CO)CO)C(=O)C[C@@H]1O
- Prostaglandin PGB2 glyceryl ester (MNXM168923; biggM:CE5730), C23H36O6, charge 0, SMILES CCCCC[C@H](O)C=CC1=C(CC=CCCCC(=O)OC(CO)CO)C(=O)CC1
- H2O (WATER; mnx:WATER), H2O, charge 0, SMILES [H]O[H]

The same reaction in each source database:
- VMH RE2070C: Prostaglandin PGE2 glyceryl ester => Water + Prostaglandin PGB2 glyceryl ester
